MNXR194284: 4-hydroxysphinganine ceramide fatty acyl 2-hydroxylase

Reaction: 2 Fe(II)-[cytochrome b5] + an N-(1,2 saturated very-long-chain fatty acyl)-(R)-4-hydroxysphingoid base + O2 = 2 Fe(III)-[cytochrome b5] + an N-(2R-hydroxy-very-long-chain fatty acyl)-(R)-4-hydroxysphingoid base + H2O
Not balanced or not checked.
EC numbers: 1.14.18.6 (4-hydroxysphinganine ceramide fatty acyl 2-hydroxylase)

The same reaction in each source database:
- Rhea 64532: an N-(1,2 saturated very-long-chain fatty acyl)-(R)-4-hydroxysphingoid base + 2 Fe(II)-[cytochrome b5] + O2 + 2 H(+) = an N-(2R-hydroxy-very-long-chain fatty acyl)-(R)-4-hydroxysphingoid base + 2 Fe(III)-[cytochrome b5] + H2O
